ZDB-PUB-190821-4 glomerular integrity
Organism: Danio rerio
Type: Gene Ontology causal activity model

Activities in causal order:
1. activity of sulf1 [PMID 31428635]
   is causally upstream of or within, positive effect (+) step 2 (epithelial structure maintenance) [PMID 31428635]

2. epithelial structure maintenance
   occurs in: pronephric glomerular basement membrane [PMID 31428635]

3. activity of sulf2a [PMID 31428635]
   is causally upstream of or within, positive effect (+) step 4 (epithelial structure maintenance) [PMID 31428635]

4. epithelial structure maintenance
   occurs in: pronephric glomerular basement membrane [PMID 31428635]

5. activity of sulf2b [PMID 31428635]
   is causally upstream of, positive effect (+) step 6 (epithelial structure maintenance) [PMID 31428635]

6. epithelial structure maintenance
   occurs in: pronephric glomerular basement membrane [PMID 31428635]
Other statements:
- epithelial structure maintenance
- molecular_function
- pronephric glomerular basement membrane
- sulf1
- sulf2a
- sulf2b

Gene products: sulf1, sulf2a, sulf2b